Target: ZNF675
Organism: Homo sapiens
Identifier: Q8TD23
Protein name: Zinc finger protein 675

Regulation collected from pathway and interaction resources:
Binding partners, no direction known: LMO4 [HPRD, SPIKE; PMID 15231748]; TRAF6 [HPRD, Lit-BM-17, SPIKE; PMID 11751921, 17145710]

Intercellular roles and location: intracellular